MNXR164242: deoxyribodipyrimidine photo-lyase

Reaction: a dimer of adjacent pyrimidine nucleosides in DNA (MNXM1096752) + hnu (MNXM517) = two adjacent pyrimidine nucleosides in DNA (MNXM11419)
Not balanced or not checked.
EC numbers: 4.1.99.3 (deoxyribodipyrimidine photo-lyase)

The same reaction in each source database:
- MetaCyc RXN-19243: a dimer of adjacent pyrimidine nucleosides in DNA + hν => two adjacent pyrimidine nucleosides in DNA
